Key pathways involved in foam cell formation regulated by microRNA
MicroRNA sequences modulating inflammation and lipid accumulation in macrophage “foam” cells: Implications for atherosclerosis. Richard James Lightbody, et al. World J Cardiol. 2020 Jul 26;12(7):303-333. PMC7415235, F2

Key pathways involved in foam cell formation regulated by microRNA. Native low-density lipoprotein (LDL) and oxidized LDL is processed in the late endosome/lysosomes by lysosomal acid lipase, generating free cholesterol which is stored in the form of lipid droplets after esterification via acyl-CoA cholesteryl acyl transferase or sterol O-acyltransferase 1 at the endoplasmic reticulum. Cholesterol can be removed from the cell by trafficking from the late endosomes, or by hydrolysis of lipid droplets and transport to the plasma membrane to be transferred to lipid-poor apolipoprotein A-I or nascent high-density lipoprotein via ABC transporters (ATP binding cassette transporter A1, ATP binding cassette transporter G1). Inflammatory signalling pathways can be activated in foam cells via recognition of oxLDL by toll-like receptor 4 (TLR4), or by intracellular free cholesterol forming cholesterol crystals, leading to the expression and release of inflammatory cytokines. Since their initial discovery, numerous miRNA sequences have been shown to play a role in targeting each of these key steps in the formation of foam cells. For example, influx of modified lipoproteins into macrophages via oxidized low-density lipoprotein (lectin-like) receptor 1, cluster of differentiation 36 and TLR4, is reported to be regulated by miR-21, miR-30, miR-98, miR-181a, miR-223 and miR-758. The cholesterol efflux pathway is modulated by distinct sequences, including miR-19b, miR-20a/b, miR-23, miR-27a/b, mir-155 and miR-378, while miR-9 and miR-17 regulate the esterification and hydrolysis of cholesterol droplets. MicroRNA-181a regulates both lipid metabolism and inflammatory response, while let-7g, miR-146a/b, miR125b and miR-155 influence macrophage inflammatory phenotype. Dotted arrows indicate the paths for cholesterol derived from the extracellular environment within the macrophage; solid arrows indicate inflammatory signalling pathways. HDL: High density lipoprotein; ABCA1: ATP binding cassette transporter A1; ABCG1: ATP binding cassette transporter G1; ACAT-1: Acyl-CoA cholesteryl acyl transferase or sterol O-acyltransferase 1; ApoA-I: Apolipoprotein A-I; CD: Cluster of differentiation; ER: Endoplasmic reticulum; FC: Free cholesterol; IL: Interleukin; IRAK: Interleukin 1 receptor associated kinase 4; LAL: Lysosomal acid lipase; LOX-1: Oxidized low-density lipoprotein (lectin-like) receptor 1; MyD88: Myeloid differentiation primary response 88; nCEH: Neutral cholesteryl ester hydrolase; NPC: Niemann-Pick disease type C; NF-κB: Nuclear factor kappa beta; PL: Phospholipid; SR: Scavenger receptor; TLR: Toll-like receptor; TNF-α: Tumour necrosis factor alpha.

Possible Homo sapiens genes, matched automatically to the figure's text: CD36, MIRLET7G, TRAF6, NLRP3, ABCG1, MYD88
Possible Mus musculus genes, matched automatically to the figure's text: Cd36, Tlr4, Apo, fc, Mirlet7g, Traf6, Nlrp3, pl, Abcg1, Myd88
